15-oxo-(5S,6R)-dihydroxy-(7E,9E,11Z,13E)-eicosatetraenoate (cpd40989) in ModelSEED biochemistry

formula C20H29O5, charge -1; SMILES CCCCCC(=O)/C=C/C=C\C=C\C=C\[C@@H](O)[C@@H](O)CCCC(=O)[O-]; InChIKey KMQGFEBCBYXSPZ-OABWHSJTSA-M

Synonyms: (5S,6R,7E,9E,11Z,13E)-5,6-dihydroxy-15-oxoicosa-7,9,11,13-tetraenoate; 15-oxolipoxin A4

MetaCyc CPD-24258; ChEBI 78311

Formed in:
- NAD + LXA4 <=> NADH + H+ + 15-oxo-(5S,6R)-dihydroxy-(7E,9E,11Z,13E)-eicosatetraenoate (rxn51407)
Consumed in:
- NADH + H+ + 15-oxo-(5S,6R)-dihydroxy-(7E,9E,11Z,13E)-eicosatetraenoate => NAD + 15-oxo-(5S,6R)-dihydroxy-(7E,9E,11Z)-eicosatrienoate (rxn51409)